Biosynthesis of pentamycin, filipin in Streptomyces lavendulae strain YAKB-15

Organism: Streptomyces lavendulae strain YAKB-15 (NCBI taxon 1914)
Biosynthetic class: PKS, Modular type I
Locus: SMSN01000006.1, positions 1-77196. Evidence linking the locus to the compound: Gene expression correlated with compound production
Annotation: completeness complete, quality questionable.

Compounds
- pentamycin: C35H58O12, 670.3928 Da; SMILES CCCCC[C@H](C1[C@H](C[C@H](C[C@H](C[C@H](C[C@H](CC(C(C(/C(=C/C=C/C=C/C=C/C=C/[C@H](C(OC1=O)C)O)/C)O)O)O)O)O)O)O)O)O; bioactivity: antifungal; structure evidence: NMR; database ids pubchem:60196306, chebi:31639, chembl:CHEMBL2272031, chemspider:4513835
- filipin: C35H58O11, 654.3979 Da; SMILES CCCCC[C@@H](O)[C@@H]1[C@@H](O)C[C@@H](O)C[C@@H](O)C[C@@H](O)C[C@@H](O)C[C@@H](O)C[C@H](O)\C(C)=C\C=C\C=C\C=C\C=C\[C@H](O)[C@@H](C)OC1=O; bioactivity: antifungal; structure evidence: NMR; database ids pubchem:25439, chebi:83267, npatlas:NPA032748, chemspider:4938377

Genes, in cluster order
- E2C11_02900 (TXJ86092.1; 98 aa, + strand): transposase
- E2C11_02905 (29 aa, - strand): AraC family transcriptional regulator
- E2C11_02910 (TXJ86093.1; 64 aa, - strand): ferredoxin. predicted role: other
- E2C11_02915 (TXJ86094.1; 404 aa, - strand): cytochrome P450. predicted role: biosynthetic, additional; domains p450
- E2C11_02920 (TXJ86095.1; 399 aa, - strand): cytochrome P450. predicted role: biosynthetic, additional; domains p450
- ccrA (E2C11_02925, TXJ86096.1; 418 aa, - strand): crotonyl-CoA carboxylase/reductase. predicted role: biosynthetic, additional; domain order PKS_ER; EC 1.3.1.85
- E2C11_02930 (TXJ86097.1; 3367 aa, - strand): SDR family NAD(P)-dependent oxidoreductase. predicted role: biosynthetic; domain order PKS_Docking_Nterm - PKS_KS(Modular-KS) - PKS_AT - PKS_KR - ACP - PKS_KS(Modular-KS) - PKS_AT - PKS_KR - PKS_PP - Thioesterase
- E2C11_02935 (TXJ86098.1; 6174 aa, - strand): SDR family NAD(P)-dependent oxidoreductase. predicted role: biosynthetic; domain order PKS_Docking_Nterm - PKS_KS(Modular-KS) - PKS_AT - PKS_KR - PKS_PP - PKS_KS(Modular-KS) - PKS_AT - PKS_KR - PKS_PP - PKS_KS(Modular-KS) - PKS_AT - PKS_KR - ACP - PKS_KS(Modular-KS) - PKS_AT - PKS_KR - PKS_PP - PKS_Docking_Cterm
- E2C11_02940 (TXJ86099.1; 1821 aa, - strand): SDR family NAD(P)-dependent oxidoreductase. predicted role: biosynthetic; domain order PKS_Docking_Nterm - PKS_KS(Modular-KS) - PKS_AT - PKS_DH - PKS_KR - PKS_PP - PKS_Docking_Cterm
- E2C11_02945 (TXJ86100.1; 3603 aa, - strand): SDR family NAD(P)-dependent oxidoreductase. predicted role: biosynthetic; domain order PKS_Docking_Nterm - PKS_KS(Modular-KS) - PKS_AT - PKS_DH - PKS_KR - ACP - PKS_KS(Modular-KS) - PKS_AT - PKS_DH - PKS_KR - ACP - PKS_Docking_Cterm
- E2C11_02950 (TXJ86101.1; 7806 aa, - strand): SDR family NAD(P)-dependent oxidoreductase. predicted role: biosynthetic; domain order PKS_KS(Hybrid-KS) - PKS_AT - PKS_PP - PKS_KS(Modular-KS) - PKS_AT - PKS_KR - PKS_PP - PKS_KS(Modular-KS) - PKS_AT - PKS_DH - PKS_KR - PKS_PP - PKS_KS(Modular-KS) - PKS_AT - PKS_DH - PKS_KR - ACP - PKS_KS(Modular-KS) - PKS_AT - PKS_DH - PKS_KR - ACP - PKS_Docking_Cterm
- E2C11_02955 (TXJ86102.1; 405 aa, + strand): cytochrome P450. predicted role: biosynthetic, additional; domains p450
- E2C11_02960 (TXJ86220.1; 61 aa, + strand): ferredoxin. predicted role: other
- E2C11_02965 (TXJ86103.1; 185 aa, - strand): MepB domain containing protein
- E2C11_02970 (TXJ86104.1; 168 aa, - strand): GNAT family N-acetyltransferase
- E2C11_02975 (TXJ86105.1; 310 aa, - strand): LysR family transcriptional regulator. predicted role: regulatory

References: doi:10.1007/s00253-023-12672-4